Automatic matches of the figure's words to Homo sapiens gene names (unchecked): TRPS1, RAB8A, F2, CCNB1, GDF15, XDH, HMGCR, SRC, ITPKA, ARRB2, EGR3

Caption: Network analysis showed pathways associated with the NARP21 gene signature genes (21 genes) derived from NF-κB activated androgen depleted mouse prostate. The network was generated using the NARP21 gene set. A simplified diagram from IPA shows the key molecular pathways detected by the NARP21 gene signature genes (red). A full molecular network is presented in .
Paper: NF-κB gene signature predicts prostate cancer progression. Renjie Jin, et al. Cancer Res. ;74(10):2763-2772. PMC4024337, Figure 4
Pathway figure: NFKB gene signature predicts prostate cancer progression.
